emeridone F biosynthetic gene cluster (FunBGCs FBGC00023)

Organism: Aspergillus sp. TJ23
Core enzymes: NR-PKS, TC (Pyr4), PT (UbiA)

Genes, in cluster order
- sptA (BCD52379.1; 293 aa, -): 2OG-Fe(II)-dependent dioxygenase SptA
- sptB (BCD52380.1; 236 aa, +): terpene cyclase SptB
- sptC (BCD52381.1; 255 aa, +): short-chain dehydrogenase/reductase SptC
- sptD (BCD52382.1; 327 aa, -): UbiA-like prenyltransferase SptD
- sptE (BCD52383.1; 471 aa, -): FAD-dependent monooxygenase SptE
- sptG (BCD52384.1; 477 aa, -): acetyltransferase SptG
- sptF (BCD52385.1; 285 aa, +): 2OG-Fe(II)-dependent dioxygenase SptF
- sptN (BCD52386.1; 290 aa, +): 2OG-Fe(II)-dependent dioxygenase SptN
- sptI (BCD52387.1; 290 aa, +): short-chain dehydrogenase/reductase SptI
- sptK (BCD52388.1; 867 aa, +): cytochrome P450 monooxygenase/hydrolase SptK
- sptL (BCD52389.1; 177 aa, -): hypothetical protein SptL
- sptM (BCD52390.1; 2430 aa, +): polyketide synthase SptM

References: PMID 32402203, doi:10.1021/acs.orglett.0c01358